3,3'-dichlorobisphenol A
Xenopus laevis, Comparative Toxicogenomics Database, MeSH C534679

Interactions in context:
- 3,3'-dichlorobisphenol A inhibits the reaction [Triiodothyronine binds to THR protein] (PMID 15590892)
- 3,3'-dichlorobisphenol A inhibits the reaction [Triiodothyronine binds to TTR protein] (PMID 15590892)
